AIM25 (SGD:S000003861)
GO-CAM causal activity model. Organism: Saccharomyces cerevisiae S288C.

Annotated activities:
- AIM25 acts in cellular response to heat [genetic interaction: PMID 27922823]
- AIM25 acts in cellular response to oxidative stress [mutant phenotype: PMID 27922823]
- AIM25 has no recorded molecular function [no data found: GO_REF:0000015]
- AIM25 acts in negative regulation of autophagy of mitochondrion [mutant phenotype: PMID 27922823]
Other statements:
- AIM25 (located in mitochondrion) [high throughput direct assay: PMID 24769239]